SBML model, repository biomodels-net/path2models: Alzheimer's disease

Organism: Homo sapiens
Annotated as: KEGG hsa05010

Model of “Alzheimer's disease” in “Homo sapiens (human)”
Alzheimer's disease (AD) is a chronic disorder that slowly destroys neurons and causes serious cognitive disability. AD is associated with senile plaques and neurofibrillary tangles (NFTs). Amyloid-beta (Abeta), a major component of senile plaques, has various pathological effects on cell and organelle function. The extracellular Abeta oligomers may activate caspases through activation of cell surface death receptors. Alternatively, intracellular Abeta may contribute to pathology by facilitating tau hyper-phosphorylation, disrupting mitochondria function, and triggering calcium dysfunction. To date genetic studies have revealed four genes that may be linked to autosomal dominant or familial early onset AD (FAD). These four genes include: amyloid precursor protein (APP), presenilin 1 (PS1), presenilin 2 (PS2) and apolipoprotein E (ApoE). All mutations associated with APP and PS proteins can lead to an increase in the production of Abeta peptides, specfically the more amyloidogenic form, Abeta42. FAD-linked PS1 mutation downregulates the unfolded protein response and leads to vulnerability to ER stress.
Original Entry
KGML comment: “Creation date: Nov 16, 2010 13:05:49 +0900 (GMT+09:00)”
KGML version was: 0.71

Compartments: Alzheimer's disease (size 1)

Species
- PSENEN: symbol qual_PSENEN; KEGG hsa:55851; GeneID 55851; OMIM:607632; Ensembl ENSG00000205155; UniProt Q9NZ42 PSENEN; hgnc HGNC:30100. Original Kegg Entry Description for “PSENEN, MSTP064, PEN-2, PEN2”: presenilin enhancer 2 homolog (C. elegans)
- PSEN: symbol qual_PSEN; KEGG hsa:5663; KEGG hsa:5664; GeneID 5663; GeneID 5664; OMIM:104311; OMIM:600759; Ensembl ENSG00000080815; Ensembl ENSG00000143801. Original Kegg Entry Description for “PSEN1, AD3, FAD, PS-1, PS1, S182”: presenilin 1 Description for “PSEN2, AD3L, AD4, CMD1V, PS2, STM2”: presenilin 2 (Alzheimer disease 4)
- NCSTN: symbol qual_NCSTN; KEGG hsa:23385; GeneID 23385; OMIM:605254; Ensembl ENSG00000162736; UniProt Q92542 NCSTN; UniProt Q5T208 NCSTN; hgnc HGNC:17091. Original Kegg Entry Description for “NCSTN, APH2, KIAA0253”: nicastrin
- APH1A: symbol qual_APH1A; KEGG hsa:51107; GeneID 51107; OMIM:607629; Ensembl ENSG00000117362; UniProt Q96BI3 APH1A; UniProt B4DUG7; UniProt B4DQK0 APH1A; UniProt Q5TB22 APH1A. Original Kegg Entry Description for “APH1A, 6530402N02Rik, APH-1, APH-1A, CGI-78”: anterior pharynx defective 1 homolog A (C. elegans)
- BACE: symbol qual_BACE; KEGG hsa:23621; KEGG hsa:25825; GeneID 23621; GeneID 25825; OMIM:604252; OMIM:605668; Ensembl ENSG00000186318; Ensembl ENSG00000182240. Original Kegg Entry Description for “BACE1, ASP2, BACE, FLJ90568, HSPC104, KIAA1149”: beta-site APP-cleaving enzyme 1 (EC:3.4.23.46) Description for “BACE2, AEPLC, ALP56, ASP1, ASP21, BAE2, CEAP1, DRAP”: beta-site APP-cleaving enzyme 2 (EC:3.4.23.45)
- ADAM1: symbol qual_ADAM1; KEGG hsa:102; KEGG hsa:6868; GeneID 102; GeneID 6868; OMIM:602192; OMIM:603639; Ensembl ENSG00000137845; Ensembl ENSG00000151694. Original Kegg Entry Description for “ADAM10, AD10, CD156c, HsT18717, MADM, kuz”: ADAM metallopeptidase domain 10 (EC:3.4.24.81) Description for “ADAM17, ADAM18, CD156B, CSVP, MGC71942, NISBD, TACE”: ADAM metallopeptidase domain 17 (EC:3.4.24.86)
- TNF: symbol qual_TNF; KEGG hsa:7124; GeneID 7124; OMIM:191160; Ensembl ENSG00000232810; UniProt P01375 TNF; UniProt C1K3N5; UniProt Q5STB3; hgnc HGNC:11892. Original Kegg Entry Description for “TNF, DIF, TNF-alpha, TNFA, TNFSF2”: tumor necrosis factor
- APP: symbol qual_APP; KEGG hsa:351; GeneID 351; OMIM:104760; Ensembl ENSG00000142192; UniProt P05067 APP; UniProt B4DGD0; UniProt E9PG40; hgnc HGNC:620. Original Kegg Entry Description for “APP, AAA, ABETA, ABPP, AD1, APPI, CTFgamma, CVAP, PN-II, PN2”: amyloid beta (A4) precursor protein
- CASP9: symbol qual_CASP9; KEGG hsa:842; GeneID 842; OMIM:602234; Ensembl ENSG00000132906; UniProt P55211 CASP9; UniProt Q59GG2; UniProt B4E1A3 CASP9; hgnc HGNC:1511. Original Kegg Entry Description for “CASP9, APAF-3, APAF3, CASPASE-9c, ICE-LAP6, MCH6, PPP1R56”: caspase 9, apoptosis-related cysteine peptidase
- CASP3: symbol qual_CASP3; KEGG hsa:836; GeneID 836; OMIM:600636; Ensembl ENSG00000164305; UniProt P42574 CASP3; hgnc HGNC:1504; EC 3.4.22.56. Original Kegg Entry Description for “CASP3, CPP32, CPP32B, SCA-1”: caspase 3, apoptosis-related cysteine peptidase
- CYCS: symbol qual_CYCS; KEGG hsa:54205; GeneID 54205; OMIM:123970; Ensembl ENSG00000172115; UniProt P99999 CYCS; hgnc HGNC:19986. Original Kegg Entry Description for “CYCS, CYC, HCS, THC4”: cytochrome c, somatic
- APAF1: symbol qual_APAF1; KEGG hsa:317; GeneID 317; OMIM:602233; Ensembl ENSG00000120868; UniProt O14727 APAF1; hgnc HGNC:576. Original Kegg Entry Description for “APAF1, APAF-1, CED4, DKFZp781B1145”: apoptotic peptidase activating factor 1
- NDUF: symbol qual_NDUF; KEGG hsa:126328; KEGG hsa:374291; KEGG hsa:4694; KEGG hsa:4695; KEGG hsa:4696; KEGG hsa:4697; KEGG hsa:4698; KEGG hsa:4700. Original Kegg Entry Description for “NDUFA11, B14.7, CI-B14.7, FLJ76501”: NADH dehydrogenase (ubiquinone) 1 alpha subcomplex, 11, 14.7kDa (EC:1.6.5.3) Description for “NDUFS7, CI-20, CI-20KD, FLJ45860, FLJ46880, MGC120002, MY017, PSST”: NADH dehydrogenase (ubiquinone) Fe-S protein 7, 20kDa (NADH-coenzyme Q reductase) (EC:1.6.5.3 1.6.99.3) Description for “NDUFA1, CI-MWFE, MWFE, ZNF183”: NADH dehydrogenase (ubiquinone) 1 alpha subcomplex, 1, 7.5kDa (EC:1.6.99.3) Description for “NDUFA2, B8, CD14, CIB8”: NADH dehydrogenase (ubiquinone) 1 alpha subcomplex, 2, 8kDa Description for “NDUFA3, B9, CI-
- SDH: symbol qual_SDH; KEGG hsa:6389; KEGG hsa:6390; KEGG hsa:6391; KEGG hsa:6392; GeneID 6389; GeneID 6390; GeneID 6391; GeneID 6392. Original Kegg Entry Description for “SDHA, CMD1GG, FP, PGL5, SDH1, SDH2, SDHF”: succinate dehydrogenase complex, subunit A, flavoprotein (Fp) Description for “SDHB, FLJ92337, IP, PGL4, SDH, SDH1, SDH2, SDHIP”: succinate dehydrogenase complex, subunit B, iron sulfur (Ip) Description for “SDHC, CYB560, CYBL, PGL3, QPS1, SDH3”: succinate dehydrogenase complex, subunit C, integral membrane protein, 15kDa Description for “SDHD, CBT1, PGL, PGL1, SDH4”: succinate dehydrogenase complex, subunit D, integral membrane protein
- UQCRC2: symbol qual_UQCRC2; KEGG hsa:10975; KEGG hsa:1537; KEGG hsa:27089; KEGG hsa:29796; KEGG hsa:440567; KEGG hsa:4519; KEGG hsa:7381; KEGG hsa:7384. Original Kegg Entry Description for “UQCR11, 0710008D09Rik, QCR10, UQCR”: ubiquinol-cytochrome c reductase, complex III subunit XI Description for “CYC1, UQCR4”: cytochrome c-1 Description for “UQCRQ, QCR8, QP-C, QPC, UQCR7”: ubiquinol-cytochrome c reductase, complex III subunit VII, 9.5kDa (EC:1.10.2.2) Description for “UQCR10, HSPC051, HSPC151, QCR9, UCCR7.2, UCRC”: ubiquinol-cytochrome c reductase, complex III subunit X Description for “UQCRHL”: ubiquinol-cytochrome c reductase hinge protein-like Description for “CYTB, MTCYB, MT-CYB”: cytochrome b Description for “UQCRB, FLJ92016, FLJ97033,
- ATP: symbol qual_ATP; KEGG hsa:10476; KEGG hsa:4508; KEGG hsa:4509; KEGG hsa:498; KEGG hsa:506; KEGG hsa:509; KEGG hsa:513; KEGG hsa:514. Original Kegg Entry Description for “ATP5H, ATPQ”: ATP synthase, H+ transporting, mitochondrial Fo complex, subunit d (EC:3.6.1.14) Description for “ATP6, ATPase6, MTATP6, MT-ATP6, RP”: ATP synthase F0 subunit 6 Description for “ATP8, ATPase8, MTATP8, MT-ATP8”: ATP synthase F0 subunit 8 Description for “ATP5A1, ATP5A, ATP5AL2, ATPM, MOM2, OMR, ORM, hATP1”: ATP synthase, H+ transporting, mitochondrial F1 complex, alpha subunit 1, cardiac muscle Description for “ATP5B, ATPMB, ATPSB, MGC5231”: ATP synthase, H+ transporting, mitochondrial F1 complex, beta polypeptide (EC:3.6.3.14) Description for
- COX: symbol qual_COX; KEGG hsa:125965; KEGG hsa:1327; KEGG hsa:1329; KEGG hsa:1337; KEGG hsa:1339; KEGG hsa:1340; KEGG hsa:1345; KEGG hsa:1346. Original Kegg Entry Description for “COX6B2, COXVIB2, CT59, FLJ46422, MGC119094”: cytochrome c oxidase subunit VIb polypeptide 2 (testis) Description for “COX4I1, COX4, COX4-1, COXIV, FLJ23483, MGC72016”: cytochrome c oxidase subunit IV isoform 1 (EC:1.9.3.1) Description for “COX5B, COXVB”: cytochrome c oxidase subunit Vb (EC:1.9.3.1) Description for “COX6A1, COX6A, COX6AL, MGC104500”: cytochrome c oxidase subunit VIa polypeptide 1 (EC:1.9.3.1) Description for “COX6A2, COX6AH, COXVIAH”: cytochrome c oxidase subunit VIa polypeptide 2 (EC:1.9.3.1) Description for “COX6B1, COX6B, COXG, COXVIb1”:
- RYR3: symbol qual_RYR3; KEGG hsa:6263; GeneID 6263; OMIM:180903; Ensembl ENSG00000198838; UniProt Q15413 RYR3; hgnc HGNC:10485. Original Kegg Entry Description for “RYR3”: ryanodine receptor 3
- ITPR: symbol qual_ITPR; KEGG hsa:3708; KEGG hsa:3709; KEGG hsa:3710; GeneID 3708; GeneID 3709; GeneID 3710; OMIM:147265; OMIM:600144. Original Kegg Entry Description for “ITPR1, DKFZp313E1334, DKFZp313N1434, INSP3R1, IP3R, IP3R1, SCA15, SCA16”: inositol 1,4,5-trisphosphate receptor, type 1 Description for “ITPR2, IP3R2”: inositol 1,4,5-trisphosphate receptor, type 2 Description for “ITPR3, FLJ36205, IP3R, IP3R3”: inositol 1,4,5-trisphosphate receptor, type 3
- ATP2A: symbol qual_ATP2A; KEGG hsa:487; KEGG hsa:488; KEGG hsa:489; GeneID 487; GeneID 488; GeneID 489; OMIM:108730; OMIM:108740. Original Kegg Entry Description for “ATP2A1, ATP2A, SERCA1”: ATPase, Ca++ transporting, cardiac muscle, fast twitch 1 (EC:3.6.3.8) Description for “ATP2A2, ATP2B, DAR, DD, DKFZp686P0211, FLJ20293, FLJ38063, MGC45367, SERCA2”: ATPase, Ca++ transporting, cardiac muscle, slow twitch 2 (EC:3.6.3.8) Description for “ATP2A3, SERCA3”: ATPase, Ca++ transporting, ubiquitous
- GNAQ: symbol qual_GNAQ; KEGG hsa:2776; GeneID 2776; OMIM:600998; Ensembl ENSG00000156052; UniProt P50148 GNAQ; hgnc HGNC:4390. Original Kegg Entry Description for “GNAQ, G-ALPHA-q, GAQ”: guanine nucleotide binding protein (G protein), q polypeptide
- PLCB: symbol qual_PLCB; KEGG hsa:23236; KEGG hsa:5330; KEGG hsa:5331; KEGG hsa:5332; GeneID 23236; GeneID 5330; GeneID 5331; GeneID 5332. Original Kegg Entry Description for “PLCB1, EIEE12, FLJ45792, PI-PLC, PLC-154, PLC-I, PLC154, PLCB1A, PLCB1B”: phospholipase C, beta 1 (phosphoinositide-specific) (EC:3.1.4.11) Description for “PLCB2, FLJ38135”: phospholipase C, beta 2 (EC:3.1.4.11) Description for “PLCB3, FLJ37084”: phospholipase C, beta 3 (phosphatidylinositol-specific) (EC:3.1.4.11) Description for “PLCB4, FLJ16169, PI-PLC”: phospholipase C, beta 4 (EC:3.1.4.11)
- Ins(1,4,5)P3: symbol qual_Ins145P3; KEGG C01245; CHEBI:16595. Original Kegg Entry Ins(1,4,5)P3 All given names: D-myo-Inositol 1,4,5-trisphosphate 1D-myo-Inositol 1,4,5-trisphosphate Inositol 1,4,5-trisphosphate Ins(1,4,5)P3 Formula: C6H15O15P3
- GRIN: symbol qual_GRIN; KEGG hsa:2902; KEGG hsa:2903; KEGG hsa:2904; KEGG hsa:2905; KEGG hsa:2906; GeneID 2902; GeneID 2903; GeneID 2904. Original Kegg Entry Description for “GRIN1, MRD8, NMDA1, NMDAR1, NR1”: glutamate receptor, ionotropic, N-methyl D-aspartate 1 Description for “GRIN2A, EPND, NMDAR2A, NR2A”: glutamate receptor, ionotropic, N-methyl D-aspartate 2A Description for “GRIN2B, MGC142178, MGC142180, MRD6, NMDAR2B, NR2B, hNR3”: glutamate receptor, ionotropic, N-methyl D-aspartate 2B Description for “GRIN2C, NMDAR2C, NR2C”: glutamate receptor, ionotropic, N-methyl D-aspartate 2C Description for “GRIN2D, EB11, NMDAR2D, NR2D”: glutamate receptor, ionotropic, N-methyl D-aspartate 2D
- CACNA1: symbol qual_CACNA1; KEGG hsa:775; KEGG hsa:776; KEGG hsa:778; KEGG hsa:779; GeneID 775; GeneID 776; GeneID 778; GeneID 779. Original Kegg Entry Description for “CACNA1C, CACH2, CACN2, CACNL1A1, CCHL1A1, CaV1.2, MGC120730, TS”: calcium channel, voltage-dependent, L type, alpha 1C subunit Description for “CACNA1D, CACH3, CACN4, CACNL1A2, CCHL1A2, Cav1.3”: calcium channel, voltage-dependent, L type, alpha 1D subunit Description for “CACNA1F, AIED, COD3, COD4, CORDX, CORDX3, CSNB2, CSNB2A, CSNBX2, Cav1.4, JM8, JMC8, OA2”: calcium channel, voltage-dependent, L type, alpha 1F subunit Description for “CACNA1S, CACNL1A3, CCHL1A3, Cav1.1, HOKPP, HOKPP1, MHS5, TTPP1, hypoPP”: calcium channel, voltage-dependent, L type, alpha
- Ca2+: symbol qual_Ca2; KEGG C00076; CHEBI:29108. Original Kegg Entry Calcium ion All given names: Calcium cation Ca2+ Calcium(2+) Calcium ion Formula: Ca
- HSD17B10: symbol qual_HSD17B10; KEGG hsa:3028; GeneID 3028; OMIM:300256; Ensembl ENSG00000072506; UniProt Q99714 HSD17B10; UniProt Q6IBS9 HSD17B10; hgnc HGNC:4800; EC 1.1.1.35. Original Kegg Entry Description for “HSD17B10, 17b-HSD10, ABAD, CAMR, DUPXp11.22, ERAB, HADH2, HCD2, MHBD, MRPP2, MRX17, MRX31, MRXS10, SCHAD, SDR5C1”: hydroxysteroid (17-beta) dehydrogenase 10
- CAPN: symbol qual_CAPN; KEGG hsa:823; KEGG hsa:824; GeneID 823; GeneID 824; OMIM:114220; OMIM:114230; Ensembl ENSG00000014216; Ensembl ENSG00000162909. Original Kegg Entry Description for “CAPN1, CANP, CANP1, CANPL1, muCANP, muCL”: calpain 1, (mu/I) large subunit (EC:3.4.22.52) Description for “CAPN2, CANP2, CANPL2, CANPml, FLJ39928, mCANP”: calpain 2, (m/II) large subunit (EC:3.4.22.53)
- CDK5R1: symbol qual_CDK5R1; KEGG hsa:8851; GeneID 8851; OMIM:603460; Ensembl ENSG00000176749; UniProt Q15078 CDK5R1; UniProt Q8N619; hgnc HGNC:1775. Original Kegg Entry Description for “CDK5R1, CDK5P35, CDK5R, MGC33831, NCK5A, p23, p25, p35, p35nck5a”: cyclin-dependent kinase 5, regulatory subunit 1 (p35)
- CDK5: symbol qual_CDK5; KEGG hsa:1020; GeneID 1020; OMIM:123831; Ensembl ENSG00000164885; UniProt Q00535 CDK5; hgnc HGNC:1774; EC 2.7.11.22. Original Kegg Entry Description for “CDK5, PSSALRE”: cyclin-dependent kinase 5 (EC:2.7.11.22)
- MAPT: symbol qual_MAPT; KEGG hsa:4137; GeneID 4137; OMIM:157140; Ensembl ENSG00000186868; UniProt P10636 MAPT; UniProt B3KTM0; hgnc HGNC:6893. Original Kegg Entry Description for “MAPT, DDPAC, FLJ31424, FTDP-17, MAPTL, MGC138549, MSTD, MTBT1, MTBT2, PPND, TAU”: microtubule-associated protein tau
- TNFRSF1A: symbol qual_TNFRSF1A; KEGG hsa:355; KEGG hsa:7132; GeneID 355; GeneID 7132; OMIM:134637; OMIM:191190; Ensembl ENSG00000026103; Ensembl ENSG00000067182. Original Kegg Entry Description for “FAS, ALPS1A, APO-1, APT1, CD95, FAS1, FASTM, TNFRSF6”: Fas (TNF receptor superfamily, member 6) Description for “TNFRSF1A, CD120a, FPF, MGC19588, TBP1, TNF-R, TNF-R-I, TNF-R55, TNFAR, TNFR1, TNFR55, TNFR60, p55, p55-R, p60”: tumor necrosis factor receptor superfamily, member 1A
- FADD: symbol qual_FADD; KEGG hsa:8772; GeneID 8772; OMIM:602457; Ensembl ENSG00000168040; UniProt Q13158 FADD; hgnc HGNC:3573. Original Kegg Entry Description for “FADD, MGC8528, MORT1”: Fas (TNFRSF6)-associated via death domain
- CASP8: symbol qual_CASP8; KEGG hsa:841; GeneID 841; OMIM:601763; Ensembl ENSG00000064012; UniProt Q14790 CASP8; hgnc HGNC:1509; EC 3.4.22.61. Original Kegg Entry Description for “CASP8, ALPS2B, CAP4, Casp-8, FLICE, FLJ17672, MACH, MCH5, MGC78473”: caspase 8, apoptosis-related cysteine peptidase
- BID: symbol qual_BID; KEGG hsa:637; GeneID 637; OMIM:601997; Ensembl ENSG00000015475; UniProt P55957 BID; UniProt A8ASI8; UniProt B2ZP79; hgnc HGNC:1050. Original Kegg Entry Description for “BID, FP497, MGC15319, MGC42355”: BH3 interacting domain death agonist
- MAPK: symbol qual_MAPK; KEGG hsa:5594; KEGG hsa:5595; GeneID 5594; GeneID 5595; OMIM:176948; OMIM:601795; Ensembl ENSG00000100030; Ensembl ENSG00000102882. Original Kegg Entry Description for “MAPK1, ERK, ERK2, ERT1, MAPK2, P42MAPK, PRKM1, PRKM2, p38, p40, p41, p41mapk”: mitogen-activated protein kinase 1 Description for “MAPK3, ERK-1, ERK1, ERT2, HS44KDAP, HUMKER1A, MGC20180, P44ERK1, P44MAPK, PRKM3, p44-ERK1, p44-MAPK”: mitogen-activated protein kinase 3
- Oxidative phosphorylation: symbol qual_Oxidative_phosphorylation; KEGG hsa00190. Original Kegg Entry Oxidative phosphorylation - Homo sapiens (human)
- Apoptosis: symbol qual_Apoptosis; KEGG hsa04210; GO:0006915. Original Kegg Entry Apoptosis - Homo sapiens (human)
- Calcium signaling pathway: symbol qual_Calcium_signaling_pathway; KEGG hsa04020; GO:0019722. Original Kegg Entry Calcium signaling pathway - Homo sapiens (human)
- NOS1: symbol qual_NOS1; KEGG hsa:4842; GeneID 4842; OMIM:163731; Ensembl ENSG00000089250; UniProt P29475 NOS1; UniProt A0PJJ7; UniProt B3VK56; UniProt B4DG68. Original Kegg Entry Description for “NOS1, IHPS1, N-NOS, NC-NOS, NOS, bNOS, nNOS”: nitric oxide synthase 1 (neuronal)
- NO: symbol qual_NO; KEGG C00533; CHEBI:16480. Original Kegg Entry Nitrogen monoxide All given names: Nitric oxide NO Nitrogen monoxide Formula: NO
- Peroxynitrite: symbol qual_Peroxynitrite; KEGG C16845. Original Kegg Entry Peroxynitrite Formula: NO3
- EIF2AK3: symbol qual_EIF2AK3; KEGG hsa:9451; GeneID 9451; OMIM:604032; Ensembl ENSG00000172071; UniProt Q9NZJ5 EIF2AK3; UniProt B3KY45; hgnc HGNC:3255; EC 2.7.11.1. Original Kegg Entry Description for “EIF2AK3, DKFZp781H1925, PEK, PERK, WRS”: eukaryotic translation initiation factor 2-alpha kinase 3 (EC:2.7.11.1)
- ERN1: symbol qual_ERN1; KEGG hsa:2081; GeneID 2081; OMIM:604033; Ensembl ENSG00000178607; UniProt O75460 ERN1; hgnc HGNC:3449; EC 2.7.11.1; EC 3.1.26.-. Original Kegg Entry Description for “ERN1, FLJ30999, IRE1, IRE1P, IRE1a, MGC163277, MGC163279, hIRE1p”: endoplasmic reticulum to nucleus signaling 1
- ATF6: symbol qual_ATF6; KEGG hsa:22926; GeneID 22926; OMIM:605537; Ensembl ENSG00000118217; UniProt P18850 ATF6; UniProt A8K383; hgnc HGNC:791. Original Kegg Entry Description for “ATF6, ATF6A, DKFZp686P2194, FLJ21663”: activating transcription factor 6
- APOE: symbol qual_APOE; KEGG hsa:348; GeneID 348; OMIM:107741; Ensembl ENSG00000130203; UniProt P02649 APOE; hgnc HGNC:613. Original Kegg Entry Description for “APOE, AD2, LDLCQ5, LPG, MGC1571”: apolipoprotein E
- CALM: symbol qual_CALM; KEGG hsa:163688; KEGG hsa:51806; KEGG hsa:801; KEGG hsa:805; KEGG hsa:808; KEGG hsa:810; GeneID 163688; GeneID 51806. Original Kegg Entry Description for “CALML6, CAGLP”: calmodulin-like 6 Description for “CALML5, CLSP”: calmodulin-like 5 Description for “CALM1, CALM2, CALM3, CALML2, CAMI, DD132, PHKD, caM”: calmodulin 1 (phosphorylase kinase, delta) (EC:2.7.11.19) Description for “CALM2, CALM1, CALM3, CAMII, FLJ99410, PHKD, PHKD2”: calmodulin 2 (phosphorylase kinase, delta) (EC:2.7.11.19) Description for “CALM3, CALM1, CALM2, PHKD, PHKD3”: calmodulin 3 (phosphorylase kinase, delta) (EC:2.7.11.19) Description for “CALML3, CLP”: calmodulin-like 3
- CHP2: symbol qual_CHP2; KEGG hsa:11261; KEGG hsa:5530; KEGG hsa:5532; KEGG hsa:5533; KEGG hsa:5534; KEGG hsa:5535; KEGG hsa:63928; GeneID 11261. Original Kegg Entry Description for “CHP, SLC9A1BP”: calcium binding protein P22 Description for “PPP3CA, CALN, CALNA, CALNA1, CCN1, CNA1, PPP2B”: protein phosphatase 3, catalytic subunit, alpha isozyme (EC:3.1.3.16) Description for “PPP3CB, CALNA2, CALNB, CNA2, PP2Bbeta”: protein phosphatase 3, catalytic subunit, beta isozyme (EC:3.1.3.16) Description for “PPP3CC, CALNA3, CNA3, PP2Bgamma”: protein phosphatase 3, catalytic subunit, gamma isozyme (EC:3.1.3.16) Description for “PPP3R1, CALNB1, CNB, CNB1”: protein phosphatase 3, regulatory subunit B, alpha (EC:3.1.3.16) Description for “PPP3R2, P
- BAD: symbol qual_BAD; KEGG hsa:572; GeneID 572; OMIM:603167; Ensembl ENSG00000002330; UniProt Q92934 BAD; UniProt Q6FH21 BAD; hgnc HGNC:936. Original Kegg Entry Description for “BAD, BBC2, BCL2L8”: BCL2-associated agonist of cell death
- IDE: symbol qual_IDE; KEGG hsa:3416; GeneID 3416; OMIM:146680; Ensembl ENSG00000119912; UniProt P14735 IDE; UniProt B7ZAU2 IDE; hgnc HGNC:5381; EC 3.4.24.56. Original Kegg Entry Description for “IDE, FLJ35968, INSULYSIN”: insulin-degrading enzyme
- MME: symbol qual_MME; KEGG hsa:4311; GeneID 4311; OMIM:120520; Ensembl ENSG00000196549; UniProt P08473 MME; hgnc HGNC:7154; EC 3.4.24.11. Original Kegg Entry Description for “MME, CALLA, CD10, DKFZp686O16152, MGC126681, MGC126707, NEP, SFE”: membrane metallo-endopeptidase (EC:3.4.24.11)
- APBB1: symbol qual_APBB1; KEGG hsa:322; GeneID 322; OMIM:602709; Ensembl ENSG00000166313; UniProt O00213 APBB1; hgnc HGNC:581. Original Kegg Entry Description for “APBB1, FE65, MGC:9072, RIR”: amyloid beta (A4) precursor protein-binding, family B, member 1 (Fe65)
- LRP1: symbol qual_LRP1; KEGG hsa:4035; GeneID 4035; OMIM:107770; Ensembl ENSG00000123384; UniProt Q07954 LRP1; UniProt Q59FG2; hgnc HGNC:6692. Original Kegg Entry Description for “LRP1, A2MR, APOER, APR, CD91, FLJ16451, IGFBP3R, LRP, MGC88725, TGFBR5”: low density lipoprotein receptor-related protein 1
- LPL: symbol qual_LPL; KEGG hsa:4023; GeneID 4023; OMIM:609708; Ensembl ENSG00000175445; UniProt P06858 LPL; hgnc HGNC:6677; EC 3.1.1.34. Original Kegg Entry Description for “LPL, HDLCQ11, LIPD”: lipoprotein lipase
- GAPDH: symbol qual_GAPDH; KEGG hsa:2597; GeneID 2597; OMIM:138400; Ensembl ENSG00000111640; UniProt P04406 GAPDH; hgnc HGNC:4141; EC 1.2.1.12. Original Kegg Entry Description for “GAPDH, G3PD, GAPD, MGC88685”: glyceraldehyde-3-phosphate dehydrogenase (EC:1.2.1.12)
- NAE1: symbol qual_NAE1; KEGG hsa:8883; GeneID 8883; OMIM:603385; Ensembl ENSG00000159593; UniProt Q13564 NAE1; UniProt A6NFN4 NAE1; UniProt A8MU28 NAE1; hgnc HGNC:621. Original Kegg Entry Description for “NAE1, A-116A10.1, APPBP1, ula-1”: NEDD8 activating enzyme E1 subunit 1
- CASP7: symbol qual_CASP7; KEGG hsa:840; GeneID 840; OMIM:601761; Ensembl ENSG00000165806; UniProt P55210 CASP7; hgnc HGNC:1508; EC 3.4.22.60. Original Kegg Entry Description for “CASP7, CMH-1, ICE-LAP3, MCH3”: caspase 7, apoptosis-related cysteine peptidase (EC:3.4.22.60)
- GSK3B: symbol qual_GSK3B; KEGG hsa:2932; GeneID 2932; OMIM:605004; Ensembl ENSG00000082701; UniProt P49841 GSK3B; UniProt Q6FI27; hgnc HGNC:4617; EC 2.7.11.26. Original Kegg Entry Description for “GSK3B”: glycogen synthase kinase 3 beta
- SNCA: symbol qual_SNCA; KEGG hsa:6622; GeneID 6622; OMIM:163890; Ensembl ENSG00000145335; UniProt P37840 SNCA; hgnc HGNC:11138. Original Kegg Entry Description for “SNCA, MGC110988, NACP, PARK1, PARK4, PD1”: synuclein, alpha (non A4 component of amyloid precursor)
- IL1B: symbol qual_IL1B; KEGG hsa:3553; GeneID 3553; OMIM:147720; Ensembl ENSG00000125538; UniProt P01584 IL1B; hgnc HGNC:5992. Original Kegg Entry Description for “IL1B, IL-1, IL1-BETA, IL1F2”: interleukin 1, beta
- H2O2: symbol qual_H2O2; KEGG C00027; CHEBI:16240. Original Kegg Entry Oxydol All given names: Hydrogen peroxide H2O2 Oxydol Formula: H2O2
- Cu+: symbol qual_Cu; KEGG C00070; CHEBI:28694. Original Kegg Entry Cu(II) All given names: Copper Cu+ Cu2+ Cu(II) Formula: Cu
- Fe2+: symbol qual_Fe2; KEGG C14818; CHEBI:29033. Original Kegg Entry Iron(2+) All given names: Fe2+ Fe(II) Ferrous ion Iron(2+) Formula: Fe
- undefined: symbol qual_undefined; KEGG hsa:348; KEGG hsa:4023. Original Kegg Entry This species is a group, consisting of 2 components: APOE LPL

Logical rules
- NAE1: 
   inputs: APP (regulates)
- APBB1: 
   inputs: APP (regulates)
- LRP1: 
   inputs: undefined (activates)
- FADD: 
   inputs: TNFRSF1A (activates)
- CASP8: 
   inputs: FADD (activates)
- BID: 
   inputs: CASP8 (activates)
- PLCB: 
   inputs: GNAQ (activates)
- Ins(1,4,5)P3: 
   inputs: PLCB (activates)
- CHP2: 
   inputs: CALM (activates)
- BAD: 
   inputs: CHP2 (activates)
- CASP9: 
   inputs: CYCS (activates)
- CASP9: 
   inputs: APAF1 (activates)
- CASP3: 
   inputs: CASP9 (activates)
- EIF2AK3: 
   inputs: PSEN (inhibits)
- ERN1: 
   inputs: PSEN (inhibits)
- ATF6: 
   inputs: PSEN (inhibits)
- NO: 
   inputs: NOS1 (activates)
- CAPN: 
   inputs: Ca2+ (activates)
- CDK5R1: 
   inputs: CAPN (activates)
- CDK5R1: 
   inputs: CDK5R1 (regulates)
- MAPT: 
   inputs: CDK5R1 (regulates)
- MAPT: 
   inputs: CDK5 (regulates)
- MAPT: 
   inputs: GSK3B (regulates)
- GAPDH: 
   inputs: APP (inhibits)
- ITPR: 
   inputs: Ins(1,4,5)P3 (activates)